MNXR123022: RXN-9838.c

Reaction: GDP-guluronate = H(+) + GDP-alpha-D-mannuronate
Mass and charge balanced.
Compounds:
- GDP-guluronate (MNXM11655; metacycM:CPD-10585), C16H21N5O17P2, charge -2, SMILES NC1=NC2=C(N=CN2[C@@H]2O[C@H](COP(=O)([O-])OP(=O)([O-])OC(=O)[C@@H](O)[C@H](O)[C@@H](O)[C@@H](O)C=O)[C@@H](O)[C@H]2O)C(=O)N1
- H(+) (MNXM1; mnx:PROTON), H, charge 1, SMILES [H+]
- GDP-alpha-D-mannuronate (MNXM732694; chebi:84886), C16H20N5O17P2, charge -3, SMILES NC1=NC2=C(N=CN2[C@@H]2O[C@H](COP(=O)([O-])OP(=O)([O-])O[C@H]3O[C@H](C(=O)[O-])[C@@H](O)[C@H](O)[C@@H]3O)[C@@H](O)[C@H]2O)C(=O)N1

The same reaction in each source database:
- MetaCyc RXN-9838: GDP-alpha-D-mannuronate + H+ = GDP-guluronate
- ModelSEED rxn25877 (RXN-9838.c): H+ + GDP-D-mannuronate = GDP-guluronate
